Text mining of the figure suggests these Homo sapiens genes: NRAS, MAPK3, MAPK10, KRAS, MAPK1, MAPK11, HRAS, MAPK8, MAPK13, MAPK12, MAPK9, MAPK14

Caption: Both the MAPK pathway and the A kinase pathway converge on FLO11 in the regulation of pseudohyphal growth. The A kinase pseudohyphal signal is mediated specifically by Tpk2.
Paper: The three yeast A kinases have specific signaling functions in pseudohyphal growth. Laura S. Robertson, et al. Proc Natl Acad Sci U S A. 1998 Nov 10;95(23):13783-13787. PMC24897, F5
Pathway figure: Both the MAPK pathway and the A kinase pathway converge on FLO11 in the regulation of pseudohyphal growth
